One subsystem of Imam2011_RhodobacterSphaeroides_MetabolicNetwork (BioModels MODEL1106220000), a genome-scale metabolic model of Cereibacter sphaeroides: 4 reactions and 7 genes.

reaction | equation | compartment | EC | gene rule | PMID
glucose-1-phosphate thymidylyltransferase | dTTP + D-Glucose1-phosphate + H <=> Diphosphate + dTDP-glucose | cytosol | - | RSP_3848 | -
dTDP-glucose 4,6-dehydratase | dTDP-glucose => 4,6-Dideoxy-4-oxo-dTDP-D-glucose + H2O | cytosol | - | RSP_3844 or RSP_0514 or RSP_0160 | -
dTDP-4-dehydrorhamnose 3,5-epimerase | 4,6-Dideoxy-4-oxo-dTDP-D-glucose <=> dTDP-4-dehydro-6-deoxy-L-mannose | cytosol | - | RSP_0024 or RSP_3843 | -
dTDP-4-dehydrorhamnose reductase | dTDP-4-dehydro-6-deoxy-L-mannose + NADPH + H <=> dTDP-6-deoxy-L-mannose + NADP | cytosol | - | RSP_3845 | -

Genes: RSP_3848, RSP_3844, RSP_0514, RSP_0160, RSP_0024, RSP_3843, RSP_3845

Subsystem: Polyketide sugar unit biosynthesis